Fatty acid biosynthesis in Bacillus cereus (strain G9842)

Class: Lipid metabolism

Member: Acyl carrier protein, gene acpP (BCG9842_B1294), UniProt B7IUK9
  Location: Cytoplasm
  Function: Carrier of the growing fatty acid chain in fatty acid biosynthesis.
  Evidence for the pathway: by sequence model
